Regulated entity: PELI3
Type: protein
Organism: Homo sapiens
Identifier: Q8N2H9
Protein name: E3 ubiquitin-protein ligase pellino homolog 3

Curated causal relations that act on it:
1. IRAK1 (Interleukin-1 receptor-associated kinase 1) up-regulates PELI3 by phosphorylation.
  Evidence (PMID 17997719; Homo sapiens): Pellino3 physically interacts with il-1r-associated kinase-1, tnf receptor-associated factor-6, tgf-beta-activated kinase-1, and nf-kappab-inducing kinase in an il-1-dependent manner in the present study, we demonstrate that irak1 and irak4 phosphorylate pellino isoforms in vitro and that phosphorylation greatly enhances pellino's e3 ubiquitin ligase activity.
  Evidence (PMID 12874243; Homo sapiens): Pellino3 physically interacts with il-1r-associated kinase-1, tnf receptor-associated factor-6, tgf-beta-activated kinase-1, and nf-kappab-inducing kinase in an il-1-dependent manner in the present study, we demonstrate that irak1 and irak4 phosphorylate pellino isoforms in vitro and that phosphorylation greatly enhances pellino's e3 ubiquitin ligase activity.